Pathway figure: ZBP1-mediated necroptosis pathway
Paper: Programmed cell death in cancer: targeting necroptosis to kill tumor cell. Jiahao Liang, et al. Cell Death Discov. 2026;12(NA). PMC13187416, F3
Automatic matches of the figure's words to Homo sapiens gene names (unchecked): ZBP1, RIPK1, RIPK3, MLKL

Caption: ZBP1 senses Z-DNA (e.g., from mtDNA released under glucose starvation or other stress) and directly engages RIPK3 via RHIM domains, leading to RIPK3 phosphorylation and subsequent MLKL activation and necroptosis. RIPK1 can inhibit this interaction. Upstream triggers include interferon-induced ZBP1 upregulation and metabolic stress (glucose deprivation) that promotes mtDNA release
